Ligand: Pltp
Organism: Mus musculus
Protein name: Phospholipid transfer protein

Receptors in cell-cell communication lists:
Abca1 (Phospholipid-transporting ATPase ABCA1): listed by Baccin 2020, Cain 2020, CellTalkDB, ConnectomeDB2025, LIANA mouse consensus, OmniPath ligrecextra, Skelly 2018; inferred from the human pair; secreted ligand; curators' verdict: incorrect; PMID 29565987, 14559902